L-histidine biosynthesis in Rhizobium etli (strain CIAT 652)

Class: Amino-acid biosynthesis

Sub-pathway: L-histidine from 5-phospho-alpha-D-ribose 1-diphosphate
Step 1 of 9: ATP phosphoribosyltransferase, gene hisG (RHECIAT_CH0000909), UniProt B3PRB1, EC 2.4.2.17
  1-(5-phospho-beta-D-ribosyl)-ATP + diphosphate = 5-phospho-alpha-D-ribose 1-diphosphate + ATP [RHEA:18473]
  Location: Cytoplasm
Step 1 of 9: ATP phosphoribosyltransferase regulatory subunit, gene hisZ (RHECIAT_CH0000908), UniProt B3PRB0
  Location: Cytoplasm
  Function: Required for the first step of histidine biosynthesis. May allow the feedback regulation of ATP phosphoribosyltransferase activity by histidine.
  Evidence for the pathway: by sequence model
Step 2 of 9: Phosphoribosyl-ATP pyrophosphatase, gene hisE (RHECIAT_CH0000043), UniProt B3PWH8, EC 3.6.1.31
  1-(5-phospho-beta-D-ribosyl)-ATP + H2O = 1-(5-phospho-beta-D-ribosyl)-5'-AMP + diphosphate + H(+) [RHEA:22828]
  Location: Cytoplasm
  Evidence for the pathway: by sequence model
Step 3 of 9: Phosphoribosyl-AMP cyclohydrolase, gene hisI (RHECIAT_CH0002290), UniProt B3PNV9, EC 3.5.4.19
  1-(5-phospho-beta-D-ribosyl)-5'-AMP + H2O = 1-(5-phospho-beta-D-ribosyl)-5-[(5-phospho-beta-D-ribosylamino)methylideneamino]imidazole-4-carboxamide [RHEA:20049]
  Cofactors: Mg(2+), Zn(2+)
  Location: Cytoplasm
  Function: Catalyzes the hydrolysis of the adenine ring of phosphoribosyl-AMP.
  Evidence for the pathway: by sequence model
Step 4 of 9: 1-(5-phosphoribosyl)-5-[(5-phosphoribosylamino)methylideneamino] imidazole-4-carboxamide isomerase, gene hisA (RHECIAT_CH0000045), UniProt B3PWI0, EC 5.3.1.16
  1-(5-phospho-beta-D-ribosyl)-5-[(5-phospho-beta-D-ribosylamino)methylideneamino]imidazole-4-carboxamide = 5-[(5-phospho-1-deoxy-D-ribulos-1-ylimino)methylamino]-1-(5-phospho-beta-D-ribosyl)imidazole-4-carboxamide [RHEA:15469]
  Location: Cytoplasm
  Evidence for the pathway: by sequence model
Step 6 of 9: Imidazoleglycerol-phosphate dehydratase, gene hisB (RHECIAT_CH0000050), UniProt B3PWI5, EC 4.2.1.19
  D-erythro-1-(imidazol-4-yl)glycerol 3-phosphate = 3-(imidazol-4-yl)-2-oxopropyl phosphate + H2O [RHEA:11040]
  Location: Cytoplasm
  Evidence for the pathway: by sequence model
